MNXR161697: Phospholipid: diacylglycerol acyltransferase (14:0/20:5(5Z,8Z,11Z,14Z,17Z)/14:0)

Reaction: 1,2-Diacyl-sn-glycerol(14:0/20:5(5Z,8Z,11Z,14Z,17Z)) + Phosphatidylcholine(20:5(5Z,8Z,11Z,14Z,17Z)/14:0) = 1-20:5(5Z,8Z,11Z,14Z,17Z)-2-lysophosphatidylcholine + Triacylglycerol (14:0/20:5(5Z,8Z,11Z,14Z,17Z)/14:0)
Not balanced or not checked.
Compounds:
- 1,2-Diacyl-sn-glycerol(14:0/20:5(5Z,8Z,11Z,14Z,17Z)) (MNXM1091508; biggM:12dgr140205n3)
- Phosphatidylcholine(20:5(5Z,8Z,11Z,14Z,17Z)/14:0) (MNXM1093793; biggM:pc205n3140)
- 1-20:5(5Z,8Z,11Z,14Z,17Z)-2-lysophosphatidylcholine (MNXM1091654; biggM:1agpc205)
- Triacylglycerol (14:0/20:5(5Z,8Z,11Z,14Z,17Z)/14:0) (MNXM1094162; biggM:tag140205n3140)

The same reaction in each source database:
- BiGG PLDAGAT_MYRS_EPA_MYRS_PC_6_c (Phospholipid: diacylglycerol acyltransferase (14:0/20:5(5Z,8Z,11Z,14Z,17Z)/14:0)): 1-20:5(5Z,8Z,11Z,14Z,17Z)-2-lysophosphatidylcholine + Triacylglycerol (14:0/20:5(5Z,8Z,11Z,14Z,17Z)/14:0) = 1,2-Diacyl-sn-glycerol(14:0/20:5(5Z,8Z,11Z,14Z,17Z)) + Phosphatidylcholine(20:5(5Z,8Z,11Z,14Z,17Z)/14:0)
